Organism: Homo sapiens
Source: OmniPath, functional category of intercellular communication
Parent category: receptor

Members (2):
- NPTX1, NPTXR

Category: pentraxin